Type: synthetic organic

Targets:
1. 5-HT1B receptor [HTR1B] (agonist, full agonist; pKi 6.2-6.9; human; PMID 1565658, 8863519)
2. 5-HT1D receptor [HTR1D] (agonist, full agonist; pKi 7.1-7.2; human; PMID 1565658, 1652050)
3. 5-ht1e receptor [HTR1E] (agonist, full agonist; pKi 5.2-5.4; human; PMID 8863519, 8380639, 14744596)
4. 5-HT1F receptor [HTR1F] (agonist, full agonist; pKi 6.0; human; PMID 8380639)
5. 5-HT2A receptor [HTR2A] (agonist, full agonist; pKi 7.5; human; PMID 15322733)
6. 5-HT2B receptor [HTR2B] (agonist, full agonist; pKi 7.2; human; PMID 15322733)
7. 5-HT2B receptor [Htr2b] (agonist, full agonist; pKi 7.1; rat; PMID 8450835)
8. 5-HT2C receptor [HTR2C] (agonist, full agonist; pKi 6.5-7.8; human; PMID 15322733, 10611640)
9. 5-HT5A receptor [Htr5a] (agonist, full agonist; pKi 5.6; mouse; PMID 8450829)
10. 5-HT6 receptor [HTR6] (agonist, full agonist; pKi 6.4; human; PMID 8522988)
11. 5-HT6 receptor [Htr6] (agonist, full agonist; pKi 6.3; rat; PMID 7680751)
12. 5-HT7 receptor [Htr7] (agonist, full agonist; pKi 6.3-6.6; rat; PMID 8394362)
13. 5-HT7 receptor [Htr7] (antagonist; pKi 6.3; mouse; PMID 8394987)

Ligand: TFMPP